Regulon: NtrC regulon
Organism: Brucella melitensis 16M
Source: RegPrecise 3
Regulator type: Transcription factor
Regulation mode: activator (repressor)
Size: 6 genes in 3 operons
Method: comparative genomics reconstruction; positions are relative to the first gene's start codon
Biological process: Nitrogen assimilation
Effector: Phosphorylated NtrB, signal histidine kinase
Regulator family: Fis
Regulator locus tag: BMEI0866
Regulog: NtrC - Rhizobiales

Regulated operons:
Operon glnB-glnA
  Site: TGCATAATTTTTAAGCA at -220 (score 5.2)
  glnB (BMEI0978): Nitrogen regulatory protein P-II
  glnA (BMEI0979): Glutamine synthetase type I (EC 6.3.1.2)
Operon nifR3-ntrB-ntrC
  Sites: TGATTAAACTGTATGCG at -48 (score 3.8); TGCATATCAAATAGGCG at -21 (score 3.9)
  nifR3 (BMEI0864): Predicted oxidoreductase, FAD binding
  ntrB (BMEI0865): Nitrogen regulation protein NR(II) (EC 2.7.3.-)
  ntrC (BMEI0866): Nitrogen regulation protein NR(I), Fis family
Operon amtB
  Site: AGCTTAAATTTTAAGCA at -195 (score 5)
  amtB (BMEI0167): Ammonium transporter
